Reaction: FADH2 (MNXM1105762) [side 1] + 2 H(+) (MNXM1) [side 2] + fumarate (MNXM737340) [side 2] = FAD (MNXM1364149) [side 1] + succinate (MNXM25) [side 2]
Mass and charge balanced. Transport between compartments.

The same reaction in each source database:
- BiGG: Succinate [cytosol] + Flavin adenine dinucleotide oxidized [mitochondrion] = Fumarate [cytosol] + Flavin adenine dinucleotide reduced [mitochondrion]

Names: Fumarate reductase cytosolicmitochondrial; succinate dehydrogenase
EC numbers: 1.3.5.1 (succinate dehydrogenase); 1.3.99.1 (Deleted entry)
Source identifiers: BiGG FRDcm
MetaNetX MNXR153603
